# Epoetin beta (USAN/INN)
KEGG drug D03232
Also called: Epoetin beta (genetical recombination) (JP18); Marogen (TN)

Properties
  Formula: C809H1301N229O240S5
  Exact mass: 18224.5242
  Mol weight: 18235.71

Efficacy
  Anti-anemic, Hematinic, Erythropoietin receptor agonist

Targets
  EPOR

Pathways of the targets
  Cytokine-cytokine receptor interaction (hsa04060)
  JAK-STAT signaling pathway (hsa04630)
  Hematopoietic cell lineage (hsa04640)

Classification
  Anatomical Therapeutic Chemical (ATC) classification > B BLOOD AND BLOOD FORMING ORGANS > B03 ANTIANEMIC PREPARATIONS > B03X OTHER ANTIANEMIC PREPARATIONS > B03XA Other antianemic preparations > B03XA01 Erythropoietin
  Therapeutic category of drugs in Japan > 3  Agents affecting metabolism > 39  Other agents affecting metabolism > 399  Miscellaneous > 3999  Others
  Target-based classification of drugs > Signaling molecules and receptors > Cytokine receptors > CSF and other factor receptors > EPOR
  Drugs listed in the Japanese Pharmacopoeia > Chemicals
  New drug approvals in Europe [br08329.html] > European public assessment reports (EPAR) authorised medicine

Comment
  Therapeutic category: 3999
  ATC code: B03XA01
  Chemical structure group: DG00177
  Product (DG00177): D03231<JP/US> D03232<JP>

Cross-references
  CAS: 122312-54-3
  PubChem: 17397385
